C1x-C1y:*-O1a:C1y+C1y-C1y+C1z; C1y-C1z:*-O1a:C1x+C1x+N1y-C1x+C1y+N1x; N1y-N1x:C1a-*:C1y+C1y-C1y+C1z
KEGG reaction class RC01898 (atom-type changes at the reaction centre, the different atoms and the matched atoms)

Substrate-product pairs:
Pseudotropine / Calystegin A3

Reactions:
Pseudotropine <=> Calystegin A3 (R06737)

Pathways:
Tropane, piperidine and pyridine alkaloid biosynthesis (rn00960)
